Target family: SLC25 mitochondrial vitamin and co-factor carriers subfamily
Class: transporter

Members:
Thiamine pyrophosphate carrier: SLC25A19 (solute carrier family 25 member 19)
Pyridoxal 5′-phosphate carrier: SLC25A38 (solute carrier family 25 member 38)
S-Adenosylmethionine carrier: SLC25A26 (solute carrier family 25 member 26)
Folate carrier: SLC25A32 (solute carrier family 25 member 32)
Mitochondrial nicotinamide adenine dinucleotide transporter 1: SLC25A51 (solute carrier family 25 member 51)
Mitochondrial nicotinamide adenine dinucleotide transporter 2: SLC25A52 (solute carrier family 25 member 52)
Mitochondrial glutathione transporter 1: SLC25A39 (solute carrier family 25 member 39)
Mitochondrial glutathione transporter 2: SLC25A40 (solute carrier family 25 member 40)
Mitochondrial Coenzyme A transporter: SLC25A42 (solute carrier family 25 member 42)